BMP8A (Homo sapiens): relations recorded in Comparative Toxicogenomics Database
Gene-to-gene relations here were derived automatically, often by joining two papers through a shared chemical. They need not mean that one gene acts on the other.

BMP8A has its expression controlled by TGFB1 [PMID 30165855].
BMP8A is affected by 17beta-estradiol [PMID 30165855]; 2,3,7,8-tetrachlorodibenzodioxine [PMID 21296121, 32109520]; Arsenic [PMID 25304211]; S-(1,2-dichlorovinyl)-L-cysteine [PMID 35811015]; aristolochic acid A [PMID 33212167]; atrazine [PMID 18585445]; benzo[a]pyrene [PMID 27901495, 30453624]; bisphenol A [PMID 31715268]; irinotecan [PMID 15956246]; methylarsonous acid [PMID 22108045]; propanal [PMID 26079696]; quercetin [PMID 15309432]; urethane [PMID 28818685].